trimethylamine
organism not stated, Comparative Toxicogenomics Database, MeSH C023336

Interactions in context:
- FMO3 protein results in increased oxidation of trimethylamine (PMID 29856598)
- [FMO3 protein results in increased oxidation of trimethylamine] which results in increased chemical synthesis of trimethyloxamine (PMID 29856598)
